Pathway figure: MIA and BIA biosynthetic pathways in yeast
Paper: Deploying Microbial Synthesis for Halogenating and Diversifying Medicinal Alkaloid Scaffolds. Samuel A. Bradley, et al. Front Bioeng Biotechnol. 2020;8:594126. PMC7644825, F3
Automatic matches of the figure's words to Homo sapiens gene names (unchecked): STATH

Caption: MIA and BIA biosynthetic pathways in yeast. Summaries of the (A) monoterpene indole alkaloid biosynthetic pathway, as refactored in yeast, and (B) benzylisoquinoline alkaloid biosynthetic pathway, with example compounds and, in red, their pharmaceutical applications. STR, strictosidine synthase. NCS, norcoclaurine synthase. Solid arrow denotes single reaction. Dashed arrow denotes multiple reactions.
